Enzymes and Coenzymes
Mesocricetus auratus, Comparative Toxicogenomics Database, MeSH D045762

Enzymes and Coenzymes results in increased cleavage of protein:
- EIF3G1 (PMID 25268112)

Effects on cell and tissue processes:
- [Enzymes and Coenzymes results in increased cleavage of EIF3G1 protein] inhibits the reaction [sodium arsenite results in decreased IRES-dependent viral translational initiation], in Kidney, Cell Line (PMID 25268112)
- [Enzymes and Coenzymes results in increased cleavage of EIF3G1 protein] inhibits the reaction [Thapsigargin results in decreased IRES-dependent viral translational initiation], in Kidney, Cell Line (PMID 25268112)
- Enzymes and Coenzymes results in increased IRES-dependent viral translational initiation, in Kidney, Cell Line (PMID 25268112)
- Enzymes and Coenzymes results in increased negative regulation of cap-dependent translational initiation, in Kidney, Cell Line (PMID 25268112)
- [Enzymes and Coenzymes results in increased suppression by virus of host translation initiation] which results in increased negative regulation of translational initiation in response to stress, in Kidney, Cell Line (PMID 25268112)
- Enzymes and Coenzymes results in increased suppression by virus of host translation initiation, in Kidney, Cell Line (PMID 25268112)
- Enzymes and Coenzymes results in increased viral protein processing, in Kidney, Cell Line (PMID 25268112)
